Transketolase 2 (tktB, b2465, UniProt P33570); also called TK 2

Organism: Escherichia coli K-12 MG1655
EC: 2.2.1.1
General function: Involved in catalytic activity
Specific function: Sedoheptulose 7-phosphate + D-glyceraldehyde 3-phosphate = D-ribose 5-phosphate + D-xylulose 5-phosphate

Reactions:
Aminofructose 6-phosphate + D-Ribose-5-phosphate <=> Iminoerythrose 4-phosphate + Sedoheptulose 7-phosphate
Xylulose 5-phosphate + D-Ribose-5-phosphate <=> D-Sedoheptulose 7-phosphate + D-Glyceraldehyde 3-phosphate

Metabolites:
beta-D-Fructose 6-phosphate; D-Erythrose 4-phosphate; D-Glyceraldehyde 3-phosphate; D-Ribose-5-phosphate; D-Sedoheptulose 7-phosphate; Fructose 6-phosphate; Xylulose 5-phosphate

Gene Ontology:
Function: catalytic activity; transferase activity; transferase activity, transferring aldehyde or ketonic groups; transketolase activity
Process: metabolic process

References:
PMID 9278503, PMID 16738553, PMID 8396116, PMID 9205837, PMID 18723842